UMP biosynthesis via de novo pathway in Corynebacterium striatum

Class: Pyrimidine metabolism

Sub-pathway: orotate from (S)-dihydroorotate (quinone route)
Step 1 of 1: Dihydroorotate dehydrogenase (quinone), gene pyrD, UniProt Q9FB59, EC 1.3.5.2
  (S)-dihydroorotate + a quinone = orotate + a quinol [RHEA:30187]
  Cofactors: FMN
  Location: Cell membrane; Peripheral membrane protein
  Evidence for the pathway: by sequence model
